Pathway: D-glycero-D-manno-heptose 7-phosphate biosynthesis
Organism: Yersinia pestis bv. Antiqua (strain Nepal516)

Class: Carbohydrate biosynthesis

Sub-pathway: D-glycero-alpha-D-manno-heptose 7-phosphate and D-glycero-beta-D-manno-heptose 7-phosphate from sedoheptulose 7-phosphate
Step 1 of 1: Phosphoheptose isomerase, gene gmhA (YPN_0851), UniProt Q1CLE7, EC 5.3.1.28
  2 D-sedoheptulose 7-phosphate = D-glycero-alpha-D-manno-heptose 7-phosphate + D-glycero-beta-D-manno-heptose 7-phosphate [RHEA:27489]
  Cofactors: Zn(2+)
  Location: Cytoplasm
  Evidence for the pathway: by sequence model
